Organism: Homo sapiens
Source: CollecTRI2
Regulator class: DNA-binding transcription factor
Content: signed links from curated resources and from text mining of abstracts (ExTRI2); counts in brackets are statements of an increase or a decrease

Activated targets (1):
- STAT3 (signal transducer and activator of transcription 3): ExTRI2 (3 up, 2 down); PMID 29907690, 35511492, 29907691, 29907692, 37080116

Regulator: ZNF341 (zinc finger protein 341)
